lipid IVA biosynthesis (E. coli)

Source: MetaCyc pathway diagram

Identifier: NAGLIPASYN-PWY

Processes:
1. a (3R)-3-hydroxytetradecanoyl-[acp] + UDP-N-acetyl-α-D-glucosamine => acyl-carrier protein + UDP-3-O-[(3R)-3-hydroxymyristoyl]-N-acetyl-α-D-glucosamine
   catalysed by: LpxA
2. UDP-3-O-[(3R)-3-hydroxymyristoyl]-N-acetyl-α-D-glucosamine + H2O => acetate + UDP-3-O-(3-hydroxymyristoyl)-α-D-glucosamine
   catalysed by: LpxC (inhibited by EDTA, Zn2+, dipicolinate, N-ethylmaleimide)
3. a (3R)-3-hydroxytetradecanoyl-[acp] + UDP-3-O-(3-hydroxymyristoyl)-α-D-glucosamine => acyl-carrier protein + UDP-2-N,3-O-bis[(3R)-3-hydroxytetradecanoyl]-α-D-glucosamine + H+
   catalysed by: LpxD (inhibited by acyl-carrier protein, Mg2+, Ca2+)
4. H2O + UDP-2-N,3-O-bis[(3R)-3-hydroxytetradecanoyl]-α-D-glucosamine => UMP + lipid X + 2 H+
   catalysed by: LpxI; LpxH [plasma membrane]; LpxG
5. UDP-2-N,3-O-bis[(3R)-3-hydroxytetradecanoyl]-α-D-glucosamine + lipid X => UDP + H+ + lipid A disaccharide
   catalysed by: LpxB
6. ATP + lipid A disaccharide => lipid IVA + ADP + H+
   catalysed by: LpxK (needs or is activated by a cardiolipin, Mg2+)
